Curated chemical-gene interactions, Comparative Toxicogenomics Database
Organism: Mus musculus

The compound results in increased expression of protein:
- Cyp1a1 (PMID 22120949)

Interactions in context:
- AHR protein affects the reaction [the compound results in increased expression of CYP1A1 protein] (PMID 22120949)
- ARNT protein affects the reaction [the compound results in increased expression of CYP1A1 protein] (PMID 22120949)

Compound: alternariol monomethyl ether (MeSH C018206)
